sulfoquinovose dioxygenase
KEGG ortholog K29133
Symbol: sqoD
EC: 1.14.11.84

Reactions catalysed
- 6-Sulfo-alpha-D-quinovose + Oxygen + 2-Oxoglutarate <=> 6-Dehydro-D-glucose + HSO3- + Succinate + CO2 + H+ (R13723)
- 6-Sulfo-beta-D-quinovose + Oxygen + 2-Oxoglutarate <=> 6-Dehydro-D-glucose + HSO3- + Succinate + CO2 + H+ (R13724)

Pathways
- Sulfoquinovose metabolism (map00566)
- Metabolic pathways (map01100)

Modules
- Sulfoquinovose degradation, sulfoquinovose => glucose (M01051)

Functional classification
- Enzymes > 1. Oxidoreductases > 1.14  Acting on paired donors, with incorporation or reduction of molecular oxygen > 1.14.11  With 2-oxoglutarate as one donor, and incorporation of one atom of oxygen into each donor > 1.14.11.84  sulfoquinovose dioxygenase

Cross-references
- COG: COG2175

References
- Ye Z et al. Oxygenolytic sulfoquinovose degradation by an iron-dependent alkanesulfonate dioxygenase. iScience 26:107803 (2023) doi:10.1016/j.isci.2023.107803
